SufR regulon
Nostoc sp. PCC 7120, RegPrecise 3

Biological process: Iron-sulfur cluster biogenesis
Effector: Iron-sulfur cluster redox state
Regulator family: [Other]
Regulator locus tag: all2491
Regulog: SufR - Cyanobacteria
Regulator type: Transcription factor
Regulation mode: repressor
Size: 5 genes in 2 operons
Method: comparative genomics reconstruction; positions are relative to the first gene's start codon

Regulated operons:
- sufR. Sites: TAAAACAACATCGATGTTGTTTAA at -101 (score 5.9); ATTAACAACAACAATGTTGTCAAA at -56 (score 5.7). Genes: sufR (all2491): Iron-sulfur cluster biogenesis regulator SufR in Cyanobacteria.
- sufB-sufC-sufD-sufS. Sites: TTTGACAACATTGTTGTTGTTAAT at -193 (score 5.2); TTAAACAACATCGATGTTGTTTTA at -148 (score 6). Genes: sufB (alr2492): Iron-sulfur assembly protein; sufC (alr2493): Iron-sulfur assembly ATPase; sufD (alr2494): Iron-sulfur assembly protein; sufS (alr2495): Cysteine desulfurase (EC 2.8.1.7).
